Molybdopterin biosynthesis in Actinobacillus pleuropneumoniae serotype 7 (strain AP76)

Class: Cofactor biosynthesis

Member: GTP 3',8-cyclase, gene moaA (APP7_0732), UniProt B3GXC5, EC 4.1.99.22
  GTP + AH2 + S-adenosyl-L-methionine = (8S)-3',8-cyclo-7,8-dihydroguanosine 5'-triphosphate + 5'-deoxyadenosine + L-methionine + A + H(+) [RHEA:49576]
  Cofactors: [4Fe-4S] cluster
  Evidence for the pathway: by sequence model
Member: Cyclic pyranopterin monophosphate synthase, gene moaC (APP7_0733), UniProt B3GXC6, EC 4.6.1.17
  (8S)-3',8-cyclo-7,8-dihydroguanosine 5'-triphosphate = cyclic pyranopterin phosphate + diphosphate [RHEA:49580]
  Evidence for the pathway: by sequence model
